# CDP-diacylglycerol--serine O-phosphatidyltransferase (gene PSSA, UniProt Q9ZM68, HMDBP12715); also called Phosphatidylserine synthase

Organism: Helicobacter pylori J99
EC: 2.7.8.8
Domains: CDP-OH_P_transf (PF01066)

## Pathways
Biosynthesis of secondary metabolites (map01110); Glycerophospholipid metabolism (map00564); Glycine, serine and threonine metabolism (map00260)

## Associated metabolites
CDP-1

## Gene Ontology
Biological process: phospholipid biosynthetic process
Cellular component: integral to membrane; plasma membrane
Molecular function: CDP-diacylglycerol-serine O-phosphatidyltransferase activity

## References
PMID 9923682